Organism: Caenorhabditis elegans

Ligands in cell-cell communication lists:
1. cdh-1: listed by Armingol 2022; PCP pathway; membrane-bound; Dachsous homologous (PCP pathway) to Complex with Frizzled (Antagonistic effect); putative based on data
2. cwn-1 (Protein Wnt-1): listed by Armingol 2022; Wnt signaling; secreted; Wnt to Complex with Frizzled (Antagonistic effect); literature supported
3. cwn-2 (Protein Wnt-2): listed by Armingol 2022; Wnt signaling; secreted; Wnt to Complex with Frizzled (Antagonistic effect); literature supported
4. egl-20: listed by Armingol 2022; Wnt signaling; secreted; Wnt to Complex with Frizzled (Antagonistic effect); literature supported
5. lin-44 (Abnormal cell lineage protein 44): listed by Armingol 2022; Wnt signaling; secreted; Wnt to Complex with Frizzled (Antagonistic effect); literature supported
6. mom-2 (Protein mom-2): listed by Armingol 2022; Wnt signaling; secreted; Wnt to Complex with Frizzled (Antagonistic effect); literature supported

Receptor: vang-1